Glycine, serine, alanine, and threonine metabolism in an organism that the file does not name
Subsystem of Published model iMP429_fixed, a genome-scale metabolic model of an organism that the file does not name. It holds 1 reaction and 1 gene.
The model file names no subsystems; reactions are grouped by the subsystem or pathway that their identifiers have in BiGG, VMH, KEGG or MetaCyc, so a group may be only a fragment of its pathway.

reaction | equation | compartment | EC | gene rule | PMID
Threonine Aldolase | L-Threonine <-> Acetaldehyde + Glycine | cytosol | - | stu0755 | -